Inositol 1,3,4-trisphosphate (cpd00914) in ModelSEED biochemistry

formula C6H9O15P3, charge -6, mass 417.0; SMILES O=P([O-])([O-])O[C@H]1[C@H](O)[C@@H](O)[C@H](OP(=O)([O-])[O-])[C@@H](OP(=O)([O-])[O-])[C@H]1O; InChIKey MMWCIQZXVOZEGG-MLQGYMEPSA-H

Synonyms: (1S,2S,3S,4S,5R,6R)-3,5,6-trihydroxycyclohexane-1,2,4-triyl tris(phosphate); 1-D-myo-inositol (1,3,4)-trisphosphate; 1D-myo-Inositol 1,3,4-trisphosphate; 1D-myo-inositol 1,3,4-trisphosphate; D-myo-inositol (1,3,4)-trisphosphate; D-myo-Inositol 1,3,4-trisphosphate; Ins(1,3,4)P3

KEGG C01243; MetaCyc INOSITOL-1-3-4-TRIPHOSPHATE; ChEBI 58414; BiGG mi134p

Formed in:
- H2O + Inositol 1,3,4,5-tetrakisphosphate <=> Phosphate + Inositol 1,3,4-trisphosphate (rxn02458, EC 3.1.3.56)
Consumed in:
- H2O + Inositol 1,3,4-trisphosphate <=> Phosphate + Inositol 3,4-bisphosphate (rxn02455, EC 3.1.3.57)
- ATP + Inositol 1,3,4-trisphosphate <=> ADP + H+ + Inositol 1,3,4,5-tetrakisphosphate (rxn02456, EC 2.7.1.134, 2.7.1.159)
- ATP + Inositol 1,3,4-trisphosphate <=> ADP + H+ + Inositol 1,3,4,6-tetrakisphosphate (rxn02457, EC 2.7.1.159)
- H2O + Inositol 1,3,4-trisphosphate <=> Phosphate + Inositol 1,3-bisphosphate (rxn21261, EC 3.1.3.66)
- Inositol 1,3,4-trisphosphate + Inositol 1,3,4,5,6-pentakisphosphate <=> Inositol 1,3,4,6-tetrakisphosphate + Inositol 3,4,5,6-tetrakisphosphate (rxn56889)
- Inositol 1,3,4-trisphosphate + Inositol 1,3,4,5,6-pentakisphosphate <=> Inositol 1,3,4,5-tetrakisphosphate + Inositol 3,4,5,6-tetrakisphosphate (rxn56890)